Relations of Homo sapiens ADGRG2 in Comparative Toxicogenomics Database, through Pathway Commons
This database curates links between chemicals and genes. Its gene-to-gene pairs are inferred by rule, often only because both genes are linked to the same chemical, so the cited papers may not show a direct effect.

ADGRG2 has its expression controlled by NOG [PMID 27188386].
ADGRG2 is affected by 2,3,7,8-tetrachlorodibenzodioxine [PMID 19692669]; 3,3',4,4',5-pentachlorobiphenyl [PMID 19692669]; 5-aza-2'-deoxycytidine [PMID 23300844]; 8-Br-cAMP [PMID 22079614]; Arsenic Trioxide [PMID 26705709]; CGP 52608 [PMID 28238834]; N(alpha)-methyl-L-tryptophan [PMID 31054353]; Resveratrol [PMID 23557933]; aflatoxin B1 [PMID 22100608, 30157460]; benzo[a]pyrene [PMID 17879257, 20064835, 23735875, 27901495, 30157460, 32234424]; benzo[e]pyrene [PMID 30157460]; butanal [PMID 26079696]; cadmium atom [PMID 24376830]; cisplatin [PMID 22023808, 23300844, 27392435]; cyclosporin A [PMID 20106945]; dorsomorphin [PMID 27188386]; doxorubicin [PMID 29803840]; entinostat [PMID 26272509, 27188386]; folic acid [PMID 21867686]; formaldehyde [PMID 28937961]; gallic acid [PMID 34408198]; isotretinoin [PMID 20436886]; mercury dibromide [PMID 26272509, 27188386]; methapyrilene [PMID 30157460]; p-chloromercuribenzoic acid [PMID 26272509, 27188386].
ADGRG2 is affected by paracetamol [PMID 29067470]; perfluorooctane-1-sulfonic acid [PMID 27153767]; phenylmercury acetate [PMID 26272509, 27188386]; rotenone [PMID 29955902]; silicon dioxide [PMID 34973136]; sodium dodecyl sulfate [PMID 31734321]; sunitinib [PMID 31533062]; titanium dioxide [PMID 34973136]; triclosan [PMID 30510588]; valproic acid [PMID 25979313, 28001369, 29154799].
ADGRG2 is in a complex with RORA.